# ITP:pyruvate 2-O-phosphotransferase
KEGG reaction R00724

Equation
ITP + Pyruvate <=> IDP + Phosphoenolpyruvate

Compounds
* Pyruvate (C00022, C3H4O3)
* Phosphoenolpyruvate (C00074, C3H5O6P)
* ITP (C00081, C10H15N4O14P3)
* IDP (C00104, C10H14N4O11P2)

Substrate-product pairs
* ITP / IDP (RC00002)
* Pyruvate / Phosphoenolpyruvate (RC00015)

Enzymes
* pyruvate kinase (EC 2.7.1.40)

Cross-references
* RHEA: 56959
